UPF0246 protein YaaA (yaaA, b0006, UniProt P0A8I3)

Organism: Escherichia coli K-12 MG1655
General function: response to hydroperoxide

Gene Ontology
Function: response to hydroperoxide